CPD-16494 (cpd36103) in ModelSEED biochemistry

formula C36H60N3O26R, charge 0; SMILES *O[C@@H]1O[C@H](CO)[C@@H](O[C@@H]2O[C@H](CO[C@@H]3O[C@H](CO)[C@@H](O)[C@H](O)[C@H]3NC(C)=O)[C@H](O)[C@H](O[C@@H]3O[C@H](CO)[C@@H](O[C@@H]4O[C@H](CO)[C@H](O)[C@H](O)[C@H]4O)[C@H](O)[C@H]3NC(C)=O)[C@H]2O)[C@H](O)[C@H]1NC(C)=O

Synonyms: a beta-D-Gal-(1->4)-beta-D-GlcNAc-(1->3)-[beta-D-GlcNAc-(1->6)]-beta-D-Gal-(1->4)-N-acetyl-beta-D-glucosaminyl derivative; a beta-D-Gal-(1->4)-beta-D-GlcNAc-(1->3)-[beta-D-GlcNAc-(1->6)]-beta-D-Gal-(1->4)-beta-D-GlcNAc-R; a beta-D-galactosyl-(1,4)-[N-acetyl-beta-D-glucosyl-(1,6)]-N-acetyl-beta-D-glucosaminyl-(1,3)-beta-D-galactosyl-(1,4)-N-acetyl-beta-D-glucosaminyl-R; a beta-D-galactosyl-(1->4)-[N-acetyl-beta-D-glucosyl-(1->6)]-N-acetyl-beta-D-glucosaminyl-(1->3)-beta-D-galactosyl-(1->4)-N-acetyl-D-glucosaminyl-[glycoprotein]; beta-D-Gal-(1->4)-beta-D-GlcNAc-(1->3)-[beta-D-GlcNAc-(1->6)]-beta-D-Gal-(1->4)-beta-D-GlcNAc-OR

MetaCyc CPD-16494; ChEBI 138372

Formed in:
- UDP-N-acetylglucosamine + i-Antigens <=> UDP + H+ + CPD-16494 (rxn45065, EC 2.4.1.150)
Consumed in:
- UDP-D-galactopyranose + CPD-16494 <=> UDP + H+ + I-antigens (rxn44374)